Type: small molecule
Organism: Homo sapiens

Curated causal relations that act on it:
- CARS1 (Cysteine--tRNA ligase, cytoplasmic) up-regulates the quantity of [this small molecule] by chemical modification.
  Evidence (PMID 11347887; Homo sapiens): Cysteinyl-tRNA synthetase catalyzes the addition of cysteine to its cognate tRNA. Here we report the isolation of a fulllength cDNA that encodes a protein of 748 amino acids. The predicted protein sequence shows considerable similarity to other eukaryotic cysteinyltRNA synthetases in the carboxylterminus. Expression of the fulllength and alternative forms of the enzyme in E. coli generated functional proteins that were active in aminoacylation of human cytoplasmic tRNA with cysteine.
- cysteine (small molecule) up-regulates the quantity of [this small molecule] as its precursor.
  Evidence (PMID 11347887; Homo sapiens): Cysteinyl-tRNA synthetase catalyzes the addition of cysteine to its cognate tRNA. Here we report the isolation of a fulllength cDNA that encodes a protein of 748 amino acids. The predicted protein sequence shows considerable similarity to other eukaryotic cysteinyltRNA synthetases in the carboxylterminus. Expression of the fulllength and alternative forms of the enzyme in E. coli generated functional proteins that were active in aminoacylation of human cytoplasmic tRNA with cysteine.
- tRNA(Cys) (small molecule) up-regulates the quantity of [this small molecule] as its precursor.
  Evidence (PMID 11347887; Homo sapiens): Cysteinyl-tRNA synthetase catalyzes the addition of cysteine to its cognate tRNA. Here we report the isolation of a fulllength cDNA that encodes a protein of 748 amino acids. The predicted protein sequence shows considerable similarity to other eukaryotic cysteinyltRNA synthetases in the carboxylterminus. Expression of the fulllength and alternative forms of the enzyme in E. coli generated functional proteins that were active in aminoacylation of human cytoplasmic tRNA with cysteine.
- EEF1A1 (Elongation factor 1-alpha 1) up-regulates [this small molecule] by relocalization.
  Evidence (PMID 23699257; Homo sapiens): During protein synthesis, eEF1A binds to and delivers aminoacylated tRNAs (aa-tRNAs) to the elongating ribosome (Fig. 1). GTP bound to eEF1A is hydrolyzed upon codon-anticodon match between an aa-tRNA in the A site of the ribosome and mRNA bound to the ribosome.
- EEF1A1P5 (Putative elongation factor 1-alpha-like 3) up-regulates [this small molecule] by relocalization.
  Evidence (PMID 23699257; Homo sapiens): During protein synthesis, eEF1A binds to and delivers aminoacylated tRNAs (aa-tRNAs) to the elongating ribosome (Fig. 1). GTP bound to eEF1A is hydrolyzed upon codon-anticodon match between an aa-tRNA in the A site of the ribosome and mRNA bound to the ribosome.
- EEF1A2 (Elongation factor 1-alpha 2) up-regulates [this small molecule] by relocalization.
  Evidence (PMID 23699257; Homo sapiens): During protein synthesis, eEF1A binds to and delivers aminoacylated tRNAs (aa-tRNAs) to the elongating ribosome (Fig. 1). GTP bound to eEF1A is hydrolyzed upon codon-anticodon match between an aa-tRNA in the A site of the ribosome and mRNA bound to the ribosome.

Regulated entity: Cys-tRNA(Cys)
Identifier: CHEBI:29152